# Glutamate dehydrogenase (gdh1, UniProt K4D297)

Organism: not recorded

## Reactions catalysed
Oxoglutaric acid + NADPH + Ammonia => NADP + Water + L-Glutamic acid